Phosphatidylcholine biosynthesis in Kluyveromyces lactis (strain ATCC 8585 / CBS 2359 / DSM 70799 / NBRC 1267 / NRRL Y-1140 / WM37) (Yeast) (Candida sphaerica)

Class: Phospholipid metabolism

Member: Phosphatidylethanolamine N-methyltransferase, gene CHO2 (KLLA0F18282g), UniProt Q6CJI9, EC 2.1.1.17
  a 1,2-diacyl-sn-glycero-3-phosphoethanolamine + S-adenosyl-L-methionine = a 1,2-diacyl-sn-glycero-3-phospho-N-methylethanolamine + S-adenosyl-L-homocysteine + H(+) [RHEA:11164]
  Location: Endoplasmic reticulum membrane; Multi-pass membrane protein
  Evidence for the pathway: by sequence model
